Organism: Prochlorococcus marinus (strain MIT 9515)

Sub-pathway: GMP from XMP (L-Gln route)
Step 1 of 1: GMP synthase [glutamine-hydrolyzing], gene guaA (P9515_00361), UniProt A2BTY4, EC 6.3.5.2
  XMP + L-glutamine + ATP + H2O = GMP + L-glutamate + AMP + diphosphate + 2 H(+) [RHEA:11680]
  Evidence for the pathway: by sequence model

Pathway: GMP biosynthesis (purine metabolism) in Prochlorococcus marinus (strain MIT 9515).
